A compound

Properties
- Formula: C6H8N2
- Exact mass: 108.0687
- Mol weight: 108.14

The compound described above: 2-Pyridinemethanamine
KEGG compound C17926

Cross-references
- CAS: 3731-51-9
- PubChem: 96024147
- PDB-CCD: APY[PDBj]
- NIKKAJI: J41.187F
